Oligosaccharyltransferase complex (Stt3B variant)

Organism: Homo sapiens

Subunits:
Dolichyl-diphosphooligosaccharide--protein glycosyltransferase subunit DAD1 (DAD1, UniProt P61803), EC 2.4.99.18. Essential subunit of the N-oligosaccharyl transferase (OST) complex which catalyzes the transfer of a high mannose oligosaccharide from a lipid-linked oligosaccharide donor to an asparagine residue within an Asn-X-Ser/Thr consensus motif in nascent polypeptide chains. N-glycosylation occurs cotranslationally and the complex associates with the Sec61 complex at the channel-forming translocon complex that mediates protein translocation across the endoplasmic reticulum (ER). Loss of the DAD1 protein triggers apoptosis (By similarity).
Dolichyl-diphosphooligosaccharide--protein glycosyltransferase 48 kDa subunit (DDOST, UniProt P39656), EC 2.4.99.18. Essential subunit of the N-oligosaccharyl transferase (OST) complex which catalyzes the transfer of a high mannose oligosaccharide from a lipid-linked oligosaccharide donor to an asparagine residue within an Asn-X-Ser/Thr consensus motif in nascent polypeptide chains.
Magnesium transporter protein 1 (MAGT1, UniProt Q9H0U3). May be involved in N-glycosylation through its association with N-oligosaccharyl transferase. May be involved in Mg(2+) transport in epithelial cells.
Dolichyl-diphosphooligosaccharide--protein glycosyltransferase subunit 1 (RPN1, UniProt P04843), EC 2.4.99.18. Essential subunit of the N-oligosaccharyl transferase (OST) complex which catalyzes the transfer of a high mannose oligosaccharide from a lipid-linked oligosaccharide donor to an asparagine residue within an Asn-X-Ser/Thr consensus motif in nascent polypeptide chains.
Dolichyl-diphosphooligosaccharide--protein glycosyltransferase subunit 2 (RPN2, UniProt P04844), EC 2.4.99.18. Essential subunit of the N-oligosaccharyl transferase (OST) complex which catalyzes the transfer of a high mannose oligosaccharide from a lipid-linked oligosaccharide donor to an asparagine residue within an Asn-X-Ser/Thr consensus motif in nascent polypeptide chains.
Dolichyl-diphosphooligosaccharide--protein glycosyltransferase subunit STT3B (STT3B, UniProt Q8TCJ2), EC 2.4.99.18. Catalytic subunit of the N-oligosaccharyl transferase (OST) complex which catalyzes the transfer of a high mannose oligosaccharide from a lipid-linked oligosaccharide donor to an asparagine residue within an Asn-X-Ser/Thr consensus motif in nascent polypeptide chains. N-glycosylation occurs cotranslationally and the complex associates with the Sec61 complex at the channel-forming translocon complex that mediates protein translocation across the endoplasmic reticulum (ER). STT3B is present in a small subset of OST complexes and mediates both cotranslational and post-translational N-glycosylation of target proteins: STT3B-containing complexes are required for efficient cotranslational glycosylation and while they are less competent than STT3A-containing complexes for cotranslational glycosylation, they have the ability to mediate glycosylation of some nascent sites that are not accessible for STT3A. STT3B-containing complexes also act post-translationally and mediate modification of skipped glycosylation sites in unfolded proteins. Plays a role in ER-associated degradation (ERAD) pathway that mediates ubiquitin-dependent degradation of misfolded endoplasmic reticulum proteins by mediating N-glycosylation of unfolded proteins, which are then recognized by the ERAD pathway and targeted for degradation. Mediates glycosylation of the disease variant AMYL-TTR 'Asp-38' of TTR at 'Asn-118', leading to its degradation.
Tumor suppressor candidate 3 (TUSC3, UniProt Q13454). Magnesium transporter (PubMed:19717468). May be involved in N-glycosylation through its association with N-oligosaccharyl transferase (PubMed:24685145).